Putative inhibitory pathway of macrophage-mediated inflammatory signaling responses, as suppressed by KTH-13-AD1
4-Isopropyl-2,6-bis(1-phenylethyl)aniline 1, an Analogue of KTH-13 Isolated from Cordyceps bassiana, Inhibits the NF-κB-Mediated Inflammatory Response. Woo Seok Yang, et al. Mediators Inflamm. 2015;2015:143025. PMC4706927, F5

The putative inhibitory pathway of macrophage-mediated inflammatory signaling responses, as suppressed by KTH-13-AD1.

Candidate Homo sapiens genes, from OCR of the figure and alias matching: TLR4, MYD88, SRC, NEB
Candidate Mus musculus genes, from OCR of the figure and alias matching: Myd88, Src, Neb
